A compound

Properties
Formula: C26H42N7O17P3S
Exact mass: 849.1571
Mol weight: 849.64

Classification
Lipids > FA  Fatty acyls > FA07 Fatty esters > FA0705 Fatty acyl CoAs

The compound described above: 3-Methylbut-3-enoyl-CoA
KEGG compound C03466
Also called: 3-Methyl-vinylacetyl-CoA

Cross-references
PubChem: 6285
ChEBI: 28188
LIPIDMAPS: LMFA07050233
NIKKAJI: J2.742.636K
